Organism: Rattus norvegicus
Source: PhosphoSitePlus regulatory sites

Modified sites with a known effect (2):
- Y231 phosphorylation: LLPLRRGyIGVVNRS | domain Dynamin_M | function: molecular association, regulation; intracellular localization | process: carcinogenesis, induced; cell motility, induced; cell growth, induced; exocytosis, induced; cytoskeletal reorganization | protein binding: caveolin-1 (induced) | note: DYN2 Y597 is required for endocytosis and albumin transport. ; Golgi integrity and vesiculation during the secretory process; Wild-type showed increased motility and increase of large distal tumors, compared to Y231/597F mutant. | PMID 15007081; 20231454; 21841817
- Y597 phosphorylation: NTEQRNVyKDLRQIE | domain PH | function: molecular association, regulation; intracellular localization | process: carcinogenesis, induced; cell motility, induced; cell growth, induced; exocytosis, induced; cytoskeletal reorganization | protein binding: caveolin-1 (induced) | note: DYN2 Y597 is required for endocytosis and albumin transport. ; Golgi integrity and vesiculation during the secretory process; Wild-type showed increased motility and increase of large distal tumors, compared to Y231/597F mutant. | PMID 15007081; 20231454; 21841817

Protein: Dnm2 (dynamin 2)
Protein type: EC 3.6.5.5; Hydrolase; Microtubule-binding; Motility/polarity/chemotaxis; Vesicle
UniProt: P39052
